Gluconeogenesis in Saccharomyces cerevisiae (strain AWRI1631) (Baker's yeast)

Class: Carbohydrate biosynthesis

Member: L-serine dehydratase, gene SDL1, UniProt B5VKE8, EC 4.3.1.17
  L-serine = pyruvate + NH4(+) [RHEA:19169]
  Cofactors: pyridoxal 5'-phosphate
  Location: Cytoplasm
